Curated chemical-gene interactions, Comparative Toxicogenomics Database (part 1 of 5)
Organism: Mus musculus

The compound results in decreased expression of mRNA:
- Adora2b, Cish, Clec4n, Cxcl10, Fcgr2b, Il1a, Il1b (PMID 21461237)
- Aim2, Cybb, Nlrp3, Pycard, Txn1, Txnip (PMID 36504304)
- Btg2, Cyp7a1, Yy1 (PMID 28095641)
- Esr1 (PMID 16030176)
- Fas (PMID 20181888)

The compound results in decreased expression of protein:
- Il1b, Pycard (PMID 36504304)
- App (PMID 18231852)
- Bcl2 (PMID 14690559)
- Cd200 (PMID 27503577)
- Fas (PMID 20181888)
- Gsr (PMID 19405147)
- Keap1 (PMID 25288107)
- Nedd4 (PMID 31325559)
- Sirt1 (PMID 21062352)

The compound results in increased expression of protein:
- Hmox1, Nfe2l2, Nqo1 (PMID 25288107)
- Pink1, Sqstm1 (PMID 37028639)
- Bax (PMID 14690559)
- Bcl2 (PMID 12220328)

The compound results in increased activity of protein:
- Cat, Gsr, Sod1, Sod2 (PMID 23554006)

The compound results in increased expression of mRNA:
- Clec4a3 (PMID 21461237)
- Mir497 (PMID 28095641)

The compound binds to protein:
- Mtnr1b, Rora (PMID 16030176)

The compound analog results in decreased expression of protein:
- App (PMID 18231852)

The compound results in decreased activity of protein:
- Casp3 (PMID 17910606)

The compound analog results in decreased phosphorylation of protein:
- Nefh (PMID 18231852)

The compound results in decreased phosphorylation of protein:
- Nefh (PMID 18231852)

The compound affects the localization of protein:
- Nr3c1 (PMID 18395440)

The compound results in increased phosphorylation of protein:
- Stat3 (PMID 21342247)

Interactions in context:
- [ABCB6 gene mutant form results in decreased expression of CYP1A2 mRNA] inhibits the reaction [CYP1A2 protein results in increased metabolism of the compound] (PMID 25623066)
- [ABCB6 gene mutant form results in decreased expression of CYP1A2 protein] inhibits the reaction [CYP1A2 protein results in increased metabolism of the compound] (PMID 25623066)
- ABCB6 gene mutant form results in decreased metabolism of the compound (PMID 25623066)
- the compound inhibits the reaction [Cisplatin results in decreased expression of ACADM mRNA] (PMID 35367536)
- the compound inhibits the reaction [[Maneb co-treated with Paraquat] results in decreased expression of ACADS mRNA] (PMID 23963992)
- the compound inhibits the reaction [Cisplatin results in decreased expression of ACAT1 mRNA] (PMID 35367536)
- the compound inhibits the reaction [Cadmium Chloride results in decreased expression of ACE2 protein] (PMID 35844137)
- the compound inhibits the reaction [Cisplatin results in decreased expression of ACSM2 mRNA] (PMID 35367536)
- the compound inhibits the reaction [Cisplatin results in decreased expression of ACSM3 mRNA] (PMID 35367536)
- [Lipopolysaccharides co-treated with the compound] results in decreased expression of ADORA2B mRNA (PMID 21461237)
- the compound inhibits the reaction [Lipopolysaccharides results in increased expression of ADORA2B mRNA] (PMID 21461237)
- the compound inhibits the reaction [sodium arsenite results in increased expression of AGER protein] (PMID 29763682)
- the compound inhibits the reaction [Cadmium Chloride results in increased expression of AGT protein] (PMID 35844137)
- the compound affects the reaction [Nickel affects the reaction [SELENOM protein affects the expression of AIM2 mRNA]] (PMID 36504304)
- the compound affects the reaction [SELENOM protein affects the expression of AIM2 mRNA] (PMID 36504304)
- the compound inhibits the reaction [Cadmium results in increased expression of AIM2 protein] (PMID 38944328)
- the compound inhibits the reaction [Nickel results in increased expression of AIM2 mRNA] (PMID 36504304)
- Nickel affects the reaction [the compound affects the reaction [SELENOM protein affects the expression of AIM2 mRNA]] (PMID 36504304)
- Nickel inhibits the reaction [the compound results in decreased expression of AIM2 mRNA] (PMID 36504304)
- 2-(4-morpholinyl)-8-phenyl-4H-1-benzopyran-4-one inhibits the reaction [the compound inhibits the reaction [[nickel chloride results in increased abundance of Nickel] which results in decreased expression of AKT1 mRNA]] (PMID 35568058)
- 2-(4-morpholinyl)-8-phenyl-4H-1-benzopyran-4-one inhibits the reaction [the compound inhibits the reaction [[nickel chloride results in increased abundance of Nickel] which results in decreased phosphorylation of AKT1 protein]] (PMID 35568058)
- 2-(4-morpholinyl)-8-phenyl-4H-1-benzopyran-4-one promotes the reaction [the compound inhibits the reaction [S-Nitroso-N-Acetylpenicillamine results in decreased phosphorylation of AKT1 protein]] (PMID 21138475)
- the compound inhibits the reaction [Lipopolysaccharides results in increased phosphorylation of AKT1 protein] (PMID 22225513)
- the compound inhibits the reaction [[Maneb co-treated with Paraquat] results in decreased expression of AKT1 mRNA] (PMID 23963992)
- the compound inhibits the reaction [mono-(2-ethylhexyl)phthalate results in decreased expression of AKT1 mRNA] (PMID 37975621)
- the compound inhibits the reaction [mono-(2-ethylhexyl)phthalate results in decreased phosphorylation of AKT1 protein] (PMID 37975621)
- the compound inhibits the reaction [[nickel chloride results in increased abundance of Nickel] which results in decreased expression of AKT1 mRNA] (PMID 35568058)
- the compound inhibits the reaction [[nickel chloride results in increased abundance of Nickel] which results in decreased phosphorylation of AKT1 protein] (PMID 35568058)
- the compound inhibits the reaction [S-Nitroso-N-Acetylpenicillamine results in decreased phosphorylation of AKT1 protein] (PMID 21138475)
- the compound inhibits the reaction [sodium arsenite results in increased phosphorylation of AKT1 protein] (PMID 39096306)
- Wortmannin promotes the reaction [the compound inhibits the reaction [S-Nitroso-N-Acetylpenicillamine results in decreased phosphorylation of AKT1 protein]] (PMID 21138475)
- the compound inhibits the reaction [Griseofulvin results in increased activity of ALAS1 protein] (PMID 24523661)
- the compound inhibits the reaction [[Maneb co-treated with Paraquat] results in decreased expression of ALDH5A1 mRNA] (PMID 23963992)
- the compound inhibits the reaction [sodium arsenite results in increased activity of ALPL protein] (PMID 39096306)
- the compound promotes the reaction [bisphenol A results in increased expression of APEX1 mRNA] (PMID 36633214)
- the compound inhibits the reaction [bisphenol A results in decreased expression of and affects the localization of ASTL protein] (PMID 28178360)
- the compound inhibits the reaction [Ethinyl Estradiol results in decreased expression of and affects the localization of ASTL protein] (PMID 31931096)
- the compound inhibits the reaction [Atrazine results in increased expression of ATF4 protein] (PMID 25259610)
- the compound inhibits the reaction [Atrazine results in increased cleavage of ATF6 protein] (PMID 25259610)
- the compound inhibits the reaction [bisphenol A results in increased expression of ATF6 protein] (PMID 38538260)
- the compound inhibits the reaction [nickel chloride results in increased expression of ATG1 mRNA] (PMID 36421005)
- TXNRD3 gene mutant form inhibits the reaction [the compound inhibits the reaction [nickel chloride results in increased expression of ATG1 mRNA]] (PMID 36421005)
- the compound inhibits the reaction [Glyphosate results in increased expression of ATG12 protein] (PMID 33159990)
- 2-(4-morpholinyl)-8-phenyl-4H-1-benzopyran-4-one inhibits the reaction [the compound inhibits the reaction [[nickel chloride results in increased abundance of Nickel] which results in increased expression of ATG5 mRNA]] (PMID 35568058)
- the compound inhibits the reaction [[nickel chloride results in increased abundance of Nickel] which results in increased expression of ATG5 mRNA] (PMID 35568058)
- 2-(4-morpholinyl)-8-phenyl-4H-1-benzopyran-4-one inhibits the reaction [the compound inhibits the reaction [[nickel chloride results in increased abundance of Nickel] which results in increased expression of ATG7 mRNA]] (PMID 35568058)
- 2-(4-morpholinyl)-8-phenyl-4H-1-benzopyran-4-one inhibits the reaction [the compound inhibits the reaction [[nickel chloride results in increased abundance of Nickel] which results in increased expression of ATG7 protein]] (PMID 35568058)
- the compound inhibits the reaction [[nickel chloride results in increased abundance of Nickel] which results in increased expression of ATG7 mRNA] (PMID 35568058)
- the compound inhibits the reaction [[nickel chloride results in increased abundance of Nickel] which results in increased expression of ATG7 protein] (PMID 35568058)
- the compound inhibits the reaction [nickel chloride results in increased expression of ATG7 mRNA] (PMID 36421005)
- the compound inhibits the reaction [nickel chloride results in increased expression of ATG7 protein] (PMID 36421005)
- TXNRD3 gene mutant form inhibits the reaction [the compound inhibits the reaction [nickel chloride results in increased expression of ATG7 mRNA]] (PMID 36421005)
- the compound inhibits the reaction [bisphenol A results in increased expression of ATM mRNA] (PMID 36633214)
- the compound inhibits the reaction [bisphenol A results in increased expression of ATM protein] (PMID 36633214)
- the compound inhibits the reaction [[sodium chromate(VI) results in increased abundance of chromium hexavalent ion] which results in increased phosphorylation of ATM protein] (PMID 35643323)
- the compound inhibits the reaction [bisphenol A results in decreased expression of ATP5F1A protein] (PMID 36549428)
- the compound inhibits the reaction [[Maneb co-treated with Paraquat] results in decreased expression of ATP6V1C1 mRNA] (PMID 23963992)
- the compound inhibits the reaction [S-Nitroso-N-Acetylpenicillamine results in decreased phosphorylation of BAD protein] (PMID 21138475)
- the compound inhibits the reaction [sodium arsenite results in increased phosphorylation of BAD protein] (PMID 29763682)
- the compound inhibits the reaction [[Maneb co-treated with Paraquat] results in increased expression of BAK1 mRNA] (PMID 23963992)
- the compound inhibits the reaction [bisphenol A results in increased expression of BAX protein] (PMID 36549428)
- the compound inhibits the reaction [Cisplatin results in increased expression of BAX protein] (PMID 35367536)
- the compound inhibits the reaction [Diethylhexyl Phthalate results in increased expression of BAX protein] (PMID 38008054)
- the compound inhibits the reaction [Glyphosate results in increased expression of BAX mRNA] (PMID 33159990)
- the compound inhibits the reaction [[Maneb co-treated with Paraquat] results in increased expression of BAX mRNA] (PMID 23963992)
- the compound inhibits the reaction [mono-(2-ethylhexyl)phthalate results in increased expression of BAX mRNA] (PMID 37975621)
- the compound inhibits the reaction [mono-(2-ethylhexyl)phthalate results in increased expression of BAX protein] (PMID 37975621)
- the compound inhibits the reaction [nickel chloride results in increased expression of BAX mRNA] (PMID 36421005)
- the compound inhibits the reaction [nickel chloride results in increased expression of BAX protein] (PMID 36421005)
- the compound inhibits the reaction [[Paraquat co-treated with Maneb] results in increased expression of BAX protein] (PMID 20964710)
- the compound inhibits the reaction [S-Nitroso-N-Acetylpenicillamine results in increased expression of BAX protein] (PMID 21138475)
- the compound inhibits the reaction [sodium arsenite results in increased expression of BAX protein] (PMID 39096306)
- the compound inhibits the reaction [[sodium chromate(VI) results in increased abundance of chromium hexavalent ion] which results in increased expression of BAX mRNA] (PMID 35643323)
- the compound inhibits the reaction [[sodium chromate(VI) results in increased abundance of chromium hexavalent ion] which results in increased expression of BAX protein] (PMID 35643323)
- TXNRD3 gene mutant form inhibits the reaction [the compound inhibits the reaction [nickel chloride results in increased expression of BAX mRNA]] (PMID 36421005)
- TXNRD3 gene mutant form inhibits the reaction [the compound inhibits the reaction [nickel chloride results in increased expression of BAX protein]] (PMID 36421005)
- the compound inhibits the reaction [Atrazine results in increased expression of BBC3 protein] (PMID 25259610)
- the compound inhibits the reaction [[sodium chromate(VI) results in increased abundance of chromium hexavalent ion] which results in increased expression of BBC3 mRNA] (PMID 35643323)
- the compound inhibits the reaction [bisphenol A results in decreased expression of BCL2 protein] (PMID 36549428)
- the compound inhibits the reaction [Diethylhexyl Phthalate results in decreased expression of BCL2 protein] (PMID 38008054)
- the compound inhibits the reaction [Glyphosate results in decreased expression of BCL2 mRNA] (PMID 33159990)
- the compound inhibits the reaction [Glyphosate results in decreased expression of BCL2 protein] (PMID 33159990)
- the compound inhibits the reaction [[Maneb co-treated with Paraquat] results in decreased expression of BCL2 mRNA] (PMID 23963992)
- the compound inhibits the reaction [mono-(2-ethylhexyl)phthalate results in decreased expression of BCL2 mRNA] (PMID 37975621)
- the compound inhibits the reaction [mono-(2-ethylhexyl)phthalate results in decreased expression of BCL2 protein] (PMID 37975621)
- the compound inhibits the reaction [nickel chloride results in decreased expression of BCL2 mRNA] (PMID 36421005)
- the compound inhibits the reaction [nickel chloride results in decreased expression of BCL2 protein] (PMID 36421005)
- the compound inhibits the reaction [S-Nitroso-N-Acetylpenicillamine results in decreased expression of BCL2 protein] (PMID 21138475)
- the compound inhibits the reaction [sodium arsenite results in decreased expression of BCL2 protein] (PMID 39096306)
- the compound inhibits the reaction [[sodium chromate(VI) results in increased abundance of chromium hexavalent ion] which results in decreased expression of BCL2 mRNA] (PMID 35643323)
- TXNRD3 gene mutant form inhibits the reaction [the compound inhibits the reaction [nickel chloride results in decreased expression of BCL2 mRNA]] (PMID 36421005)
- TXNRD3 gene mutant form inhibits the reaction [the compound inhibits the reaction [nickel chloride results in decreased expression of BCL2 protein]] (PMID 36421005)
- the compound inhibits the reaction [[sodium chromate(VI) results in increased abundance of chromium hexavalent ion] which results in increased expression of BCL2L11 mRNA] (PMID 35643323)
- the compound inhibits the reaction [Cisplatin results in decreased expression of BDH2 mRNA] (PMID 35367536)
- the compound inhibits the reaction [Scopolamine results in decreased expression of BDNF protein] (PMID 29476728)
- 2-(4-morpholinyl)-8-phenyl-4H-1-benzopyran-4-one inhibits the reaction [the compound inhibits the reaction [[nickel chloride results in increased abundance of Nickel] which results in increased expression of BECN1 mRNA]] (PMID 35568058)
- 2-(4-morpholinyl)-8-phenyl-4H-1-benzopyran-4-one inhibits the reaction [the compound inhibits the reaction [[nickel chloride results in increased abundance of Nickel] which results in increased expression of BECN1 protein]] (PMID 35568058)
- the compound inhibits the reaction [Dibutyl Phthalate results in increased expression of BECN1 protein] (PMID 37277016)
- the compound inhibits the reaction [[nickel chloride results in increased abundance of Nickel] which results in increased expression of BECN1 mRNA] (PMID 35568058)
- the compound inhibits the reaction [[nickel chloride results in increased abundance of Nickel] which results in increased expression of BECN1 protein] (PMID 35568058)
- the compound inhibits the reaction [nickel chloride results in increased expression of BECN1 mRNA] (PMID 36421005)
- the compound inhibits the reaction [nickel chloride results in increased expression of BECN1 protein] (PMID 36421005)
- TXNRD3 gene mutant form inhibits the reaction [the compound inhibits the reaction [nickel chloride results in increased expression of BECN1 mRNA]] (PMID 36421005)
- TXNRD3 gene mutant form inhibits the reaction [the compound inhibits the reaction [nickel chloride results in increased expression of BECN1 protein]] (PMID 36421005)
- [BNIP3 protein co-treated with PINK1 protein] affects the reaction [the compound inhibits the reaction [Paraquat results in increased secretion of IL1B protein]] (PMID 37028639)
- [BNIP3 protein co-treated with PINK1 protein] affects the reaction [the compound inhibits the reaction [Paraquat results in increased secretion of TNF protein]] (PMID 37028639)
- the compound promotes the reaction [Paraquat results in increased expression of BNIP3 protein] (PMID 37028639)
- the compound inhibits the reaction [Ethanol results in increased expression of BTG2 protein] (PMID 28095641)
- MIR497 mRNA affects the reaction [the compound results in decreased expression of BTG2 mRNA] (PMID 28095641)
- the compound inhibits the reaction [Ozone promotes the reaction [Ovalbumin results in increased expression of CALCA protein]] (PMID 34146326)
- the compound inhibits the reaction [[Maneb co-treated with Paraquat] results in increased expression of CALM1 mRNA] (PMID 23963992)
- the compound inhibits the reaction [Atrazine results in increased cleavage of CAPN1 protein] (PMID 25259610)
- the compound affects the reaction [[SELENOM protein affects the susceptibility to Nickel] which affects the expression of CASP1 mRNA] (PMID 36504304)
- the compound affects the reaction [[SELENOM protein affects the susceptibility to Nickel] which affects the expression of CASP1 protein] (PMID 36504304)
- the compound inhibits the reaction [Cadmium results in increased activity of and results in increased cleavage of CASP1 protein] (PMID 38944328)
- the compound inhibits the reaction [Cadmium results in increased activity of CASP1 protein] (PMID 38944328)
- the compound inhibits the reaction [[Maneb co-treated with Paraquat] results in increased expression of CASP1 mRNA] (PMID 23963992)
- the compound inhibits the reaction [Nickel results in increased expression of CASP1 mRNA] (PMID 36504304)
- [SELENOM protein affects the susceptibility to the compound] which affects the expression of CASP1 protein (PMID 36504304)
- the compound inhibits the reaction [bisphenol A results in increased expression of CASP12 protein] (PMID 38538260)
- the compound inhibits the reaction [Dibutyl Phthalate results in increased activity of CASP12 protein] (PMID 30910607)
- the compound inhibits the reaction [Atrazine results in increased cleavage of CASP3 protein] (PMID 25259610)
- the compound inhibits the reaction [bisphenol A results in increased cleavage of CASP3 protein] (PMID 36549428, 38538260)
- the compound inhibits the reaction [Cisplatin results in increased expression of CASP3 protein modified form] (PMID 35367536)
- the compound inhibits the reaction [[Galactosamine co-treated with Lipopolysaccharides] results in increased activity of CASP3 protein] (PMID 17602819)
- the compound inhibits the reaction [Glyphosate results in increased cleavage of CASP3 protein] (PMID 33159990)
- the compound inhibits the reaction [mono-(2-ethylhexyl)phthalate results in increased expression of CASP3 mRNA] (PMID 37975621)
- the compound inhibits the reaction [mono-(2-ethylhexyl)phthalate results in increased expression of CASP3 protein] (PMID 37975621)
- the compound inhibits the reaction [nickel chloride results in increased expression of CASP3 mRNA] (PMID 36421005)
- the compound inhibits the reaction [nickel chloride results in increased expression of CASP3 protein] (PMID 36421005)
- the compound inhibits the reaction [Radon results in increased cleavage of CASP3 protein] (PMID 33107683)
- the compound inhibits the reaction [S-Nitroso-N-Acetylpenicillamine results in increased activity of CASP3 protein] (PMID 12220328)
- the compound inhibits the reaction [sodium arsenite results in increased cleavage of CASP3 protein] (PMID 39096306)
- the compound inhibits the reaction [sodium arsenite results in increased expression of CASP3 protein] (PMID 29763682)
- [the compound results in decreased expression of TP53] inhibits the reaction [sodium arsenite results in increased cleavage of CASP3 protein] (PMID 39096306)
- TXNRD3 gene mutant form inhibits the reaction [the compound inhibits the reaction [nickel chloride results in increased expression of CASP3 mRNA]] (PMID 36421005)
- TXNRD3 gene mutant form inhibits the reaction [the compound inhibits the reaction [nickel chloride results in increased expression of CASP3 protein]] (PMID 36421005)
- the compound inhibits the reaction [Atrazine results in increased cleavage of CASP8 protein] (PMID 25259610)
- the compound inhibits the reaction [Cadmium Chloride results in decreased expression of CASP8 protein] (PMID 35844137)
- the compound inhibits the reaction [bisphenol A results in increased cleavage of CASP9 protein] (PMID 36549428)
- the compound inhibits the reaction [Cisplatin results in increased expression of CASP9 protein modified form] (PMID 35367536)
- the compound inhibits the reaction [Dibutyl Phthalate results in increased activity of CASP9 protein] (PMID 30910607)
- the compound inhibits the reaction [[Maneb co-treated with Paraquat] results in increased expression of CASP9 mRNA] (PMID 23963992)
- the compound inhibits the reaction [nickel chloride results in increased expression of CASP9 mRNA] (PMID 36421005)
- the compound inhibits the reaction [nickel chloride results in increased expression of CASP9 protein] (PMID 36421005)
- the compound inhibits the reaction [[Paraquat co-treated with Maneb] results in increased expression of CASP9 protein] (PMID 20964710)
- the compound inhibits the reaction [sodium arsenite results in increased expression of CASP9 protein] (PMID 29763682)
- TXNRD3 gene mutant form inhibits the reaction [the compound inhibits the reaction [nickel chloride results in increased expression of CASP9 mRNA]] (PMID 36421005)
- TXNRD3 gene mutant form inhibits the reaction [the compound inhibits the reaction [nickel chloride results in increased expression of CASP9 protein]] (PMID 36421005)
- [aluminum lactate co-treated with the compound] results in increased expression of CAT mRNA (PMID 19405147, 19680607)
- luzindole inhibits the reaction [the compound results in increased activity of CAT protein] (PMID 23554006)
- [the compound co-treated with Pentoxifylline] inhibits the reaction [Carbon Tetrachloride results in decreased activity of CAT protein] (PMID 16703270)
- the compound inhibits the reaction [3,4,5,3',4'-pentachlorobiphenyl results in decreased activity of CAT protein] (PMID 37598416)
- the compound inhibits the reaction [Arsenic Trioxide results in decreased expression of CAT protein] (PMID 28803342)
- the compound inhibits the reaction [bisphenol A results in decreased activity of CAT protein] (PMID 36633214)
- the compound inhibits the reaction [bisphenol A results in decreased expression of CAT protein] (PMID 38440074)
- the compound inhibits the reaction [Carbon Tetrachloride results in decreased activity of CAT protein] (PMID 16703270)
- the compound inhibits the reaction [Dibutyl Phthalate results in increased activity of CAT protein] (PMID 37277016)
- the compound inhibits the reaction [Ethinyl Estradiol results in decreased expression of CAT mRNA] (PMID 31931096)
- the compound inhibits the reaction [Glyphosate results in increased expression of CAT mRNA] (PMID 33159990)
- the compound inhibits the reaction [sodium arsenite results in decreased activity of CAT protein] (PMID 29763682)
- the compound inhibits the reaction [Urethane results in increased expression of CAT protein] (PMID 17195641)
- the compound inhibits the reaction [Lipopolysaccharides results in increased expression of CCL2 mRNA] (PMID 22225513)
- the compound inhibits the reaction [Lipopolysaccharides results in increased expression of CCL2 protein] (PMID 22225513)
- the compound inhibits the reaction [Lipopolysaccharides results in increased expression of CCL5 mRNA] (PMID 22225513)
- the compound inhibits the reaction [Lipopolysaccharides results in increased expression of CCL9 mRNA] (PMID 22225513)
- the compound affects the reaction [Manganese affects the expression of CCNA1 protein] (PMID 38563506)
- NR4A2 protein affects the reaction [the compound affects the reaction [Manganese affects the expression of CCNA1 protein]] (PMID 38563506)
- the compound inhibits the reaction [bisphenol A results in decreased expression of CCNB1 mRNA] (PMID 36633214)
- the compound inhibits the reaction [bisphenol A results in decreased expression of CCNB1 protein] (PMID 36633214)
- the compound inhibits the reaction [[sodium chromate(VI) results in increased abundance of chromium hexavalent ion] which results in increased expression of CCNB1 protein] (PMID 35643323)
- the compound affects the reaction [Manganese affects the expression of CCND1 protein] (PMID 38563506)
- NR4A2 protein affects the reaction [the compound affects the reaction [Manganese affects the expression of CCND1 protein]] (PMID 38563506)
- the compound inhibits the reaction [Dextran Sulfate results in increased expression of CCR7 mRNA] (PMID 36265525)
- the compound inhibits the reaction [Dextran Sulfate results in increased expression of CCR7 protein] (PMID 36265525)
- the compound inhibits the reaction [Lipopolysaccharides results in increased expression of CD36 mRNA] (PMID 21689150)
- the compound inhibits the reaction [sodium arsenite results in decreased expression of CDH1 protein] (PMID 39096306)
- the compound inhibits the reaction [bisphenol A results in decreased expression of CDK1 mRNA] (PMID 36633214)
- the compound inhibits the reaction [bisphenol A results in decreased expression of CDK1 protein] (PMID 36633214)
- the compound inhibits the reaction [[sodium chromate(VI) results in increased abundance of chromium hexavalent ion] which results in decreased expression of CDK1 protein] (PMID 35643323)
- the compound affects the reaction [Manganese affects the expression of CDK2 protein] (PMID 38563506)
- the compound inhibits the reaction [[Maneb co-treated with Paraquat] results in decreased expression of CDK2 mRNA] (PMID 23963992)

Compound: Melatonin (MeSH D008550)
